Pathway figure: Pilot Study of the Efficacy and Economical Sustainability of Acute Coronavirus Disease 2019 Patient Management in an Outpatient Setting
Paper: A Pilot Study of the Efficacy and Economical Sustainability of Acute Coronavirus Disease 2019 Patient Management in an Outpatient Setting. Rebecca De Lorenzo, et al. Front Med (Lausanne). 2022;9:892962. PMC9092828, F1

Caption: Care pathway of patients at MMCOs from referral to discharge. GP, general practitioner; ED, emergency department.
